# C1b-C1x:C2b+*-*+C1y:C1b-C1x; C1b-C1y:O2b+*+*-*+C1x+C2b:C2b-C2y; C2b-C1y:*-C2y:C1b+C2c-C1x+C1y; C2b-C2b:C1b+*-*+C1y:C2c-C2c; C2b-C2y:*-C1y:C1b+C2c-C1y+C2y; C2c-C1y:*-*:C1a+C1b+C2b-C1a+C1x+C1y
KEGG reaction class RC03103 (atom-type changes at the reaction centre, the different atoms and the matched atoms)

[Substrate-product pairs]
trans,trans-Farnesyl diphosphate / Valerena-4,7(11)-diene

[Reactions]
trans,trans-Farnesyl diphosphate <=> Valerena-4,7(11)-diene + Diphosphate (R10275)
